Pathway: chorismate biosynthesis
Organism: Methanosarcina barkeri (strain Fusaro / DSM 804)

Class: Metabolic intermediate biosynthesis

Sub-pathway: chorismate from D-erythrose 4-phosphate and phosphoenolpyruvate
Step 3 of 7: 3-dehydroquinate dehydratase, gene aroD (Mbar_A0922), UniProt Q46DZ7, EC 4.2.1.10
  3-dehydroquinate = 3-dehydroshikimate + H2O [RHEA:21096]
  Function: Involved in the third step of the chorismate pathway, which leads to the biosynthesis of aromatic amino acids. Catalyzes the cis-dehydration of 3-dehydroquinate (DHQ) and introduces the first double bond of the aromatic ring to yield 3-dehydroshikimate.
  Evidence for the pathway: by sequence model
Step 4 of 7: Shikimate dehydrogenase (NADP(+)), gene aroE (Mbar_A0923), UniProt Q46DZ6, EC 1.1.1.25
  shikimate + NADP(+) = 3-dehydroshikimate + NADPH + H(+) [RHEA:17737]
  Evidence for the pathway: by sequence model
Step 7 of 7: Chorismate synthase, gene aroC (Mbar_A1438), UniProt Q46CJ6, EC 4.2.3.5
  5-O-(1-carboxyvinyl)-3-phosphoshikimate = chorismate + phosphate [RHEA:21020]
  Cofactors: FMNH2
  Evidence for the pathway: by sequence model
